PTPRB: pathway-derived functional interactions
Reactome functional interaction network. Organism: Homo sapiens.

PTPRB is acted on by [activation] ANGPT1.
PTPRB is acted on by [expression control] GATA2, JUN.